Contemporary View of Natriuretic Peptides in the SARS-CoV-2 Era
A Contemporary View of Natriuretic Peptides in the SARS-CoV-2 Era. Speranza Rubattu, et al. Front Physiol. 2021;12:643721. PMC8322647, F1

Bidirectional interaction between NPs and RAAS with potential implications in COVID-19. The RAAS may exert both protective and detrimental effects. Angiotensin II, through its receptor AT1, activates signaling pathways involved in fibrosis, cellular proliferation, hypertrophy and vasoconstriction. Indeed, AT1 stimulates the RAC1/p38/MAPK pathway which is involved in the activation of Akt, mTOR and its downstream target p70S6K. Moreover, AT1 activates both Ras/MEK/ERK pathway, which leads to an increased expression of c-fos mRNA, and JNK, which increases cJUN activity. AT1 also induces c-Src which, through PKC and PyK2, a non-receptor tyrosine kinase, stimulates JAK2-STAT3 signaling pathway. On the other hand, the protective arm of the RAAS is driven by ACE2-Ang (1-7)-Mas receptor, which plays complementary functions to the Angiotensin II-AT1 receptor. Mas receptor, indeed, reduces the activation of the MAPK, ERK and JAK2-STAT3 signaling pathways and increases the eNOS/NO pathway, down-regulating the NFAT transcription factor activity. As a consequence, Mas receptor activation reduces collagen synthesis, fibroblast activation and thrombosis. Moreover, Mas receptor activates PI3K/AKT and consequently CAMKII and NHE-1, increasing ANP gene expression, which further contributes to the protective role of ACE2-Ang (1-7). NPs indeed counteract the salt-retaining, vasoconstrictive, pro-inflammatory, pro-hypertrophic and pro-fibrotic functions of AT1. Through the stimulation of NPR-A and NPR-B and the production of cGMP, NPs increase diuresis, natriuresis, endothelial function and vasodilatation and reduce aldosterone production, sympathetic tone, inflammation and cardiac remodeling. As a consequence of their properties, NPs and Ang (1-7) may play a protective role during COVID-19 infection, reducing systemic inflammation, thrombosis, myocardial, lung and renal injury and improving prognosis. CAMKII, Ca 2 + /calmodulin-dependent protein kinase II; eNOS, endothelial nitric oxide synthase; ERK, extracellular-signal-regulated kinase; JAK, Janus kinase; JNK, c-JUN N-terminal kinase; MAPK, p38 mitogen-activated protein kinase; MEK, mitogen-activated protein kinase; NFAT, nuclear factor of activated T cells; NHE-1, sodium-hydrogen antiporter 1; NO, nitric oxide; p70S6K, ribosomal protein S6 kinase beta-1; PIK3, phosphatidylinositol 3-kinase; PKC, protein kinase C; PyK2, proline-rich tyrosine kinase 2; Rac1, Ras-related C3 botulinum toxin substrate; STAT3, signal transducer and activator of transcription 3.

Candidate Homo sapiens genes, from OCR of the figure and alias matching: ACE2, RAC1, NPS
Candidate Mus musculus genes, from OCR of the figure and alias matching: Ace2, Rac1, ras, ti, Nps
